Recommendations for myeloid-derived suppressor cell nomenclature and characterization standards
Recommendations for myeloid-derived suppressor cell nomenclature and characterization standards. Vincenzo Bronte, et al. Nat Commun. 2016;7:12150. PMC4935811, F3

In cancer and chronic inflammation, the bone marrow and spleen increase the output of mature and immature myeloid cells that comprise a spectrum between monocytes and neutrophils. In mice, MDSC toward the monocytic end of the spectrum (M-MDSC) are CD11b+Ly6C+Ly6G−, while towards the neutrophil end of the spectrum (PMN-MDSC) are CD11b+LyG+Ly6C−. Within solid tumours M-MDSC develop through intermediate steps towards macrophages where Ly6C is progressively downregulated and MHCII, F4/80 and CX3CR1 are upregulated. Under chronic inflammation, monocytic lineages show an increasing requirement for anti-apoptotic survival pathways (mediated primarily by GM-CSF signalling) to block the intrinsic mitochondrial death pathway. A similar scheme is likely to occur in humans; however, the cell markers are different.

Possible Homo sapiens genes, matched automatically to the figure's text: CX3CR1, ARG1, IRF8
